Kinetic measurements of one enzymatic reaction
Rattus norvegicus: acetyl-CoA C-acyltransferase (EC 2.3.1.16), Acaa1b (P07871). Source: Comparison of the stability and substrate specificity of purified peroxisomal 3-oxoacyl-CoA thiolases A and B from rat liver (PMID 10064897).
  - forward direction; tissue liver; rate law Michaelis-Menten; pH 8, 37 °C; concentration(3-Oxohexadecandioyl-CoA) 1e-05 to 6e-05 M, concentration(Coenzyme A) 6e-05 M, Vmax 0.002005 katal g^-1, Km(3-Oxohexadecandioyl-CoA) 3.2e-06 M
  - forward direction; tissue liver; rate law Michaelis-Menten; pH 8, 37 °C; concentration(Coenzyme A) 1e-05 to 6e-05 M, concentration(3-Oxohexadecandioyl-CoA) 1e-05 M, Km(Coenzyme A) 8.2e-06 M
Rattus norvegicus: acetyl-CoA C-acyltransferase (EC 2.3.1.16), Scp2 (P11915). Source: Substrate specificities of 3-oxoacyl-CoA thiolase A and sterol carrier protein 2/3-oxoacyl-CoA thiolase purified from normal rat liver peroxisomes. Sterol carrier protein 2/3-oxoacyl-CoA thiolase is involved in the metabolism of 2-methyl-branched fatty acids and bile acid intermediates (PMID 9325339).
  - forward direction; tissue liver; rate law Michaelis-Menten; pH 8, 25 °C; Km(3-Oxohexadecandioyl-CoA) 2.9e-06 M, concentration(Coenzyme A) 6e-05 M, Vmax 0.00049 katal g^-1, concentration(3-Oxohexadecandioyl-CoA) 1e-05 to 6e-05 M
  - forward direction; tissue liver; rate law Michaelis-Menten; pH 8, 25 °C; concentration(Coenzyme A) 1e-05 to 6e-05 M, Km(Coenzyme A) 7.1e-06 M, concentration(3-Oxohexadecandioyl-CoA) 1e-05 M
Rattus norvegicus: acetyl-CoA C-acyltransferase (EC 2.3.1.16), Acaa1a (P21775). Source: Substrate specificities of 3-oxoacyl-CoA thiolase A and sterol carrier protein 2/3-oxoacyl-CoA thiolase purified from normal rat liver peroxisomes. Sterol carrier protein 2/3-oxoacyl-CoA thiolase is involved in the metabolism of 2-methyl-branched fatty acids and bile acid intermediates (PMID 9325339).
  - forward direction; tissue liver; rate law Michaelis-Menten; pH 8, 25 °C; Vmax 0.002133 katal g^-1, concentration(3-Oxohexadecandioyl-CoA) 1e-05 to 6e-05 M, Km(3-Oxohexadecandioyl-CoA) 3.4e-06 M, concentration(Coenzyme A) 6e-05 M
  - forward direction; tissue liver; rate law Michaelis-Menten; pH 8, 25 °C; concentration(3-Oxohexadecandioyl-CoA) 1e-05 M, concentration(Coenzyme A) 1e-05 to 6e-05 M, Km(Coenzyme A) 8.5e-06 M

Reaction: Coenzyme A + 3-Oxohexadecandioyl-CoA <-> Acetyl-CoA + Tetradecandioyl-CoA (SABIO-RK)